EC 2.7.1.1: hexokinase (BRENDA) (part 6 of 17)
Reaction: ATP + D-hexose = ADP + D-hexose 6-phosphate
Variants in Homo sapiens: R345X (inactivating mutation in glucokinase causing maturity-onset diabetes of the young (MODY) subtype glucokinase, characterized by mild fasting hyperglycemia) [Osbak 2009]; R36W (kinetic mutation effects are edecreased S0.5, decreased Km for ATP, decreased kcat) [Osbak 2009]; R377C (kinetic mutation effects are increased S0.5, decreased kcat) [Osbak 2009]; S127P (inactivating mutation in glucokinase causing maturity-onset diabetes of the young (MODY) subtype glucokinase, characterized by mild fasting hyperglycemia) [Osbak 2009]; S131P (kinetic mutation effects are increased S0.5, increased Km for ATP, decreased kcat) [Osbak 2009]; S263P (kinetic mutation effects are Increased S0.5, decreased Hill number, decreased thermostability, increased Km for ATP) [Osbak 2009]; S336L (kinetic mutation effects are decreased S0.5, decreased Hill number, increased Km for ATP, decreased kcat) [Osbak 2009]; S383L (kinetic mutation effects are increased S0.5, increased Km for ATP, decreased Hill number, decreased kcat) [Osbak 2009]; S411F (kinetic mutation effects are decreased S0.5, increased Km for ATP, decreased Hill number, decreased kcat) [Osbak 2009]; S453L (kinetic mutation effects are increased S0.5, increased Km for ATP, decreased Hill number, decreased kcat) [Osbak 2009]; S64Y (kinetic mutation effects are decreased S0.5, decreased Hill number, increased Km for ATP, decreased kcat) [Osbak 2009]; T206M (inactivating mutation in glucokinase causing maturity-onset diabetes of the young (MODY) subtype glucokinase, characterized by mild fasting hyperglycemia) [Osbak 2009]; T228A (inactivating mutation in glucokinase causing maturity-onset diabetes of the young (MODY) subtype glucokinase, characterized by mild fasting hyperglycemia) [Osbak 2009]; V182L (kinetic mutation effects are increased S0.5, increased Hill number, decreased Km for ATP) [Osbak 2009]; V182M (kinetic mutation effects are increased S0.5, decreased Hill number, decreased kcat, decreased Km for ATP) [Osbak 2009]; V203A (kinetic mutation effects are increased S0.5, decreased kcat, increased Km for ATP) [Osbak 2009]; V226M (kinetic mutation effects are increased S0.5, decreased Hill number, increased Km for ATP, decreased kcat) [Osbak 2009]; V367M (the mutant shows wild type kinetics) [Osbak 2009]; V455E (kinetic mutation effects are increased S0.5, decreased kcat) [Osbak 2009]; V455M (kinetic mutation effects are decreased S0.5, increased Km for ATP, decreased Hill number, decreased kcat) [Osbak 2009]
Variants in Homo sapiens: V62A (kinetic mutation effects are increased S0.5, decreased Hill number, decreased Km for ATP, decreased kcat) [Osbak 2009]; V62M (kinetic mutation effects are increased S0.5, decreased thermostability, decreased Hill number, decreased kcat) [Osbak 2009]; W168A (kinetic mutation effects are increased S0.5, decreased Hill number, increased Km for ATP) [Osbak 2009]; W168P (kinetic mutation effects are increased S0.5, decreased Hill number, increased Km for ATP, decreased kcat) [Osbak 2009]; W206M (kinetic mutation effects are increased S0.5, decreased Hill number, decreased kcat) [Osbak 2009]; W209M (kinetic mutation effects are decreased S0.5, increased Km for ATP, decreased kcat) [Osbak 2009]; W228A (kinetic mutation effects are decreased S0.5, decreased Hill number) [Osbak 2009]; W257R (kinetic mutation effects are decreased S0.5, decreased kcat) [Osbak 2009]; W65I (kinetic mutation effects are decreased S0.5, decreased Hill number, increased Km for ATP, decreased kcat) [Osbak 2009]; W99L (kinetic mutation effects are decreased S0.5, increased kcat) [Osbak 2009]; W99R (kinetic mutation effects are decreased S0.5, decreased Hill number, increased Km for ATP, increased kcat) [Osbak 2009]; Y108C (kinetic mutation effects are increased S0.5, decreased Hill number, decreased Km for ATP, decreased kcat) [Osbak 2009]; Y214C (kinetic mutation effect is decreased S0.5, decreased Hill number, increased Km for ATP, increased kcat) [Osbak 2009]; Y273X (inactivating mutation in glucokinase causing maturity-onset diabetes of the young (MODY) subtype glucokinase, characterized by mild fasting hyperglycemia) [Osbak 2009]; Y61S (kinetic mutation effects are increased S0.5, decreased Km for ATP) [Osbak 2009]; K169A (inactive, Lys169 enhances the binding of glucokinase with both ATP and glucose by serving as a bridge between ATP and glucose, Lys169 directly participates in the glucose phosphorylation as a general acid catalyst) [Zhang 2009c]; K169N (naturally occurring mutation in the glucokinase gene associated with familial mild fasting hyperglycemia) [Zhang 2009c]; A379T (kcat(1/sec): 61.2, D-glucose S05 (mM): 12.3, Km (ATP): 0.87 mM, relative inhibition of glucokinase activity through GKRP alone: 17% and GKRP plus 10 microM sorbitol 6-phosphate: 53%) [Zelent 2011]; A456V (kcat(1/sec): 65.6, D-glucose S05 (mM): 1.91, Km (ATP): 0.35 mM, relative inhibition of glucokinase activity through GKRP alone: 11% and GKRP plus 10 microM sorbitol 6-phosphate: 28%) [Zelent 2011]
Variants in Homo sapiens: C213R (kcat(1/sec): 50, D-glucose S05 (mM): 21.6, Km (ATP): 0.89 mM, relative inhibition of glucokinase activity through GKRP alone: 19% and GKRP plus 10 microM sorbitol 6-phosphate: 43%) [Zelent 2011]; C252Y (kcat(1/sec): 29.3, D-glucose S05 (mM): 31.6, Km (ATP): 0.75 mM, relative inhibition of glucokinase activity through GKRP alone: 4% and GKRP plus 10 microM sorbitol 6-phosphate: 4%) [Zelent 2011]; E442K (kcat(1/sec): 52.6, D-glucose S05 (mM): 5.24, Km (ATP): 1.5 mM, relative inhibition of glucokinase activity through GKRP alone: 14% and GKRP plus 10 microM sorbitol 6-phosphate: 40%) [Zelent 2011]; G68K (kcat(1/sec): 43.2, D-glucose S05 (mM): 2.34, Km (ATP): 0.39 mM, relative inhibition of glucokinase activity through GKRP alone: 2% and GKRP plus 10 microM sorbitol 6-phosphate: 20.5%) [Zelent 2011]; G68V (kcat(1/sec): 62.7, D-glucose S05 (mM): 2.2, Km (ATP): 0.31 mM, relative inhibition of glucokinase activity through GKRP alone: 15% and GKRP plus 10 microM sorbitol 6-phosphate: 32.5%) [Zelent 2011]; G72R (kcat(1/sec): 29.8, D-glucose S05 (mM): 7.38, Km (ATP): 0.72 mM, relative inhibition of glucokinase activity through GKRP alone: 5% and GKRP plus 10 microM sorbitol 6-phosphate: 6.5%) [Zelent 2011]; K140E (kcat(1/sec): 40, D-glucose S05 (mM): 10.8, Km (ATP): 0.35 mM, relative inhibition of glucokinase activity through GKRP alone: 9% and GKRP plus 10 microM sorbitol 6-phosphate: 10.5%) [Zelent 2011]; K414E (kcat(1/sec): 19.9, D-glucose S05 (mM): 5.69, Km (ATP): 1.53 mM, relative inhibition of glucokinase activity through GKRP alone: 13.5% and GKRP plus 10 microM sorbitol 6-phosphate: 49%) [Zelent 2011]; M197E (kcat(1/sec): 17.7, D-glucose S05 (mM): 41.6, Km (ATP): 0.4 mM, relative inhibition of glucokinase activity through GKRP alone: 13.5% and GKRP plus 10 microM sorbitol 6-phosphate: 18.5%) [Zelent 2011]; M197I (kcat(1/sec): 58.1, D-glucose S05 (mM): 2.49, Km (ATP): 1.39 mM, relative inhibition of glucokinase activity through GKRP alone: 47% and GKRP plus 10 microM sorbitol 6-phosphate: 59%) [Zelent 2011]; M197I/A397T (kcat(1/sec): 50.2, D-glucose S05 (mM): 5.81, Km (ATP): 2.71 mM, relative inhibition of glucokinase activity through GKRP alone: 18% and GKRP plus 10 microM sorbitol 6-phosphate: 37%) [Zelent 2011]; M197L (kcat(1/sec): 62.6, D-glucose S05 (mM): 4.03, Km (ATP): 1.31 mM, relative inhibition of glucokinase activity through GKRP alone: 15% and GKRP plus 10 microM sorbitol 6-phosphate: 37%) [Zelent 2011]; M298K (kcat(1/sec): 37.7, D-glucose S05 (mM): 10.8, Km (ATP): 3.32 mM, relative inhibition of glucokinase activity through GKRP alone: 20% and GKRP plus 10 microM sorbitol 6-phosphate: 44%) [Zelent 2011]
Variants in Homo sapiens: P417R (kcat(1/sec): 48.3, D-glucose S05 (mM): 6.59, Km (ATP): 2.08 mM, relative inhibition of glucokinase activity through GKRP alone: 10% and GKRP plus 10 microM sorbitol 6-phosphate: 39%) [Zelent 2011]; S263P (kcat(1/sec): 44.6, D-glucose S05 (mM): 9.7, Km (ATP): 0.63 mM, relative inhibition of glucokinase activity through GKRP alone: 19% and GKRP plus 10 microM sorbitol 6-phosphate: 49.5%) [Zelent 2011]; S336L (kcat(1/sec): 2.46, D-glucose S05 (mM): 4.75, Km (ATP): 12.6 mM) [Zelent 2011]; S64P (kcat(1/sec): 83.3, D-glucose S05 (mM): 2.07, Km (ATP): 0.32 mM, relative inhibition of glucokinase activity through GKRP alone: 5% and GKRP plus 10 microM sorbitol 6-phosphate: 4%) [Zelent 2011]; S64Y (kcat(1/sec): 114, D-glucose S05 (mM): 1.89, Km (ATP): 1.59 mM, relative inhibition of glucokinase activity through GKRP alone: 19% and GKRP plus 10 microM sorbitol 6-phosphate: 15%) [Zelent 2011]; T65I (kcat(1/sec): 22.6, D-glucose S05 (mM): 1.69, Km (ATP): 0.57 mM, relative inhibition of glucokinase activity through GKRP alone: 7.5% and GKRP plus 10 microM sorbitol 6-phosphate: 23%) [Zelent 2011]; V389L (kcat(1/sec): 67.1, D-glucose S05 (mM): 3.45, Km (ATP): 0.76 mM, relative inhibition of glucokinase activity through GKRP alone: 67% and GKRP plus 10 microM sorbitol 6-phosphate: 75%) [Zelent 2011]; V452L (kcat(1/sec): 122, D-glucose S05 (mM): 2.27, Km (ATP): 0.53 mM, relative inhibition of glucokinase activity through GKRP alone: 19% and GKRP plus 10 microM sorbitol 6-phosphate: 38%) [Zelent 2011]; V455M (kcat(1/sec): 61.8, D-glucose S05 (mM): 3.24, Km (ATP): 0.38 mM, relative inhibition of glucokinase activity through GKRP alone: 26% and GKRP plus 10 microM sorbitol 6-phosphate: 52%) [Zelent 2011]; V62M (kcat(1/sec): 47.2, D-glucose S05 (mM): 5.9, Km (ATP): 0.52 mM, relative inhibition of glucokinase activity through GKRP alone: 8.5% and GKRP plus 10 microM sorbitol 6-phosphate: 11.5%) [Zelent 2011]; V91L (kcat(1/sec): 60.6, D-glucose S05 (mM): 1.66, Km (ATP): 0.48 mM, relative inhibition of glucokinase activity through GKRP alone: 6% and GKRP plus 10 microM sorbitol 6-phosphate: 22.5%) [Zelent 2011]; Y214A (kcat(1/sec): 117, D-glucose S05 (mM): 1.41, Km (ATP): 0.92 mM, relative inhibition of glucokinase activity through GKRP alone: 24% and GKRP plus 10 microM sorbitol 6-phosphate: 53%) [Zelent 2011]; Y214A/V452A (kcat(1/sec): 23.1, D-glucose S05 (mM): 0.55, Km (ATP): 1.42 mM, relative inhibition of glucokinase activity through GKRP alone: 11.5% and GKRP plus 10 microM sorbitol 6-phosphate: 20%) [Zelent 2011]
Variants in Homo sapiens: Y214C (kcat(1/sec): 65.3, D-glucose S05 (mM): 1.35, Km (ATP): 1.08 mM, relative inhibition of glucokinase activity through GKRP alone: 19% and GKRP plus 10 microM sorbitol 6-phosphate: 41%) [Zelent 2011]; Y215A (kcat(1/sec): 44.7, D-glucose S05 (mM): 2.07, Km (ATP): 0.58 mM, relative inhibition of glucokinase activity through GKRP alone: 6% and GKRP plus 10 microM sorbitol 6-phosphate: 4.5%) [Zelent 2011]; W167F/W257F (W99 kcat values are markedly lowered compared to wild-type, Km (ATP) increased compared to wild-type, kcat only moderately increased in the presence of glucokinase activator drug) [Zelent 2012]; W99R/W167F (W257 kcat values are markedly lowered compared to wild-type, Km (ATP) increased compared to wild-type) [Zelent 2012]; W99R/W257F (W167 kcat values onlye weakly lowered compared to wild-type, Km (ATP) weakly increased compared to wild-type, kcat increased in the presence of glucokinase activator drug) [Zelent 2012]; L146R (mutant shows a 100fold reduced kcat and a 40fold increase in [S]0.5 value for D-glucose. Km (ATP) is slightly increased compared to wild-type) [Molnes 2011]; T228M (mutant shows a 9000fold reduced activity) [Molnes 2011]; E339K (crystal structure of E339K glucokinase in complex with glucose is shown. This mutation results in a conformational change of His416, spatially interfering with adenosine-triphosphate (ATP) binding) [Liu 2011]; C5A (mutation abrogates palmitoylation of protein) [Kumar 2015]; C5S (mutation abrogates palmitoylation of protein) [Kumar 2015]; G2A (mutant protein lacks myristoylation) [Kumar 2015]; G2A/C5S (mutation abrogates both myristoylation and palmitoylation of protein) [Kumar 2015]; A8L mutant maintains binding to mitochondrial-like membrane structures [Bryan 2015]; H5P mutation abolishes binding to mitochondrial-like membrane structures, and a greater than 4fold decrease in H5P protein levels as compared with wild-type protein levels is found in the cytoplasmic fraction [Bryan 2015]; hexokinase-II binds to the voltage-dependent anion channel located on the mitochondrial outer membrane. When bound, hexokinase-II is blocking a major cell death pathway. A series of truncations and point mutations to the N-terminal end of hexokinase-II identify the binding site to the channel within the first 10 amino acids [Bryan 2015]; S4L mutant maintains binding to mitochondrial-like membrane structures, a greater than 6fold increase in S4L mutant protein is found in the mitochondrial fraction [Bryan 2015]
Variants in Homo sapiens: sequential, single amino acid deletions from the C-terminus of connecting loop I cause systematic decreases in cooperativity. Deleting up to two loop residues leaves the kcat value unchanged, removing three or more residues reduces kcat by 1000fold. In contrast, the glucose K0.5 and KD values are unaffected by shortening the connecting loop by up to six residues. Substituting alanine or glycine for proline66 does not alter cooperativity. Replacing connecting loop I with the corresponding loop sequence from the catalytic domain of the noncooperative isozyme human hexokinase I eliminates cooperativity without impacting the kcat and glucose K0.5 values [Martinez 2014]; S64R/E67D/S69T (3fold increase in activity, no change in cooperativity) [Martinez 2014]; D209A (glucose binding enhances the stability of the wild-type enzyme and the single mutant D657A of the C-domain, but it does not increase the stability of the D209A mutant of the N-domain) [Nawaz 2018]; D657A (glucose binding enhances the stability of the wild-type enzyme and the single mutant D657A of the C-domain, but it does not increase the stability of the D209A mutant of the N-domain) [Nawaz 2018]
Subunits in Homo sapiens: monomer (1 * 100000, recombinant hexokinase I expressed in Escherichia coli, SDS-PAGE) [Liu 1991]; monomer (1 * 110000, heart hexokinase, monomer with a tendency to form aggregates, SDS-PAGE) [Haritos 1981]; monomer (1 * 103000 or 1 * 112000, 2 subtypes of hexokinase type I, SDS-PAGE) [Magnani 1988]; homodimer (2 * 100000) [Aleshin 1998a]; dimer [Aleshin 1998b]; dimer (wild-type hexokinase I is a dimer in the presence of glucose 6-phosphate and down to protein concentrations as low as 1 mg/ml) [Aleshin 1999]; monomer (wild-type hexokinase I is a monomer in the presence of glucose and phosphate at protein concentrations up to 10 mg/ml) [Aleshin 1999]; x * 54000, catalytically active recombinant carboxyl-domain of hexokinase type III, SDS-PAGE [Palma 1996]; molecuar structure modeling [Marotta 2005]; monomer (crystal structure determination) [Kamata 2004]; determination of active open and inactive closed enzyme conformation and structure, folding patterns, conformational changes, overview [Kamata 2004]; x * 52000, SDS-PAGE [Sun 2009]; monomer [Larion 2009]; dimer (the enzyme is present mainly as a dimer in quiescent sperm and converts fully to a monomer in the forward progressing sperm) [Heneberg 2019]; monomer (the enzyme is present mainly as a dimer in quiescent sperm and converts fully to a monomer in the forward progressing sperm) [Heneberg 2019]
Molecular weight in Homo sapiens: 100000 Da (recombinant hexokinase I expressed in Escherichia coli, deduced from nucleotide sequence of the expressed cDNA and gel filtration) [Liu 1991]; 108000 Da (gel filtration) [Haritos 1986]; 118000 Da (both subtypes of hexokinase type I, gel filtration) [Haritos 1986, Magnani 1988]; 110000 Da (1 * 110000, heart hexokinase, monomer with a tendency to form aggregates, SDS-PAGE) [Haritos 1981]; 100000 Da (sucrose density gradient sedimentation) [Stocchi 1982]; 100000 Da (hexokinases Ia, Ib and Ic) [Stocchi 1982]; 103000 Da (1 * 103000 or 1 * 112000, 2 subtypes of hexokinase type I, SDS-PAGE) [Magnani 1988]; 112000 Da (1 * 103000 or 1 * 112000, 2 subtypes of hexokinase type I, SDS-PAGE) [Magnani 1988]; 100000 Da (2 * 100000) [Aleshin 1998a]; 54000 Da (x * 54000, catalytically active recombinant carboxyl-domain of hexokinase type III, SDS-PAGE) [Palma 1996]; 52000 Da (x * 52000, SDS-PAGE) [Sun 2009]; 50000 Da (SDS-PAGE) [Molnes 2008]
pH optimum in Homo sapiens: 8-9 [Stocchi 1982]; 8-8.5 (hexokinase I) [Magnani 1988]; 7.8 (assay at) [Aleshin 1999]; 8.1 (assay at) [Palma 1996]; 7.2 (assay at) [Bianchi 1998, Kamata 2004]; 7.5 (assay at) [Marotta 2005, Liu 2011]; 7.1 (assay at) [Brocklehurst 2004, Bourbonais 2012]; 7.4 (assay at) [Li 2010, Mao 2012]; 7.6 (assay at) [Larion 2012]
pH range in Homo sapiens: 7-9 (activity increases more than 40% over the range of pH 7-8, after which the activity remains constant until pH 9) [Stocchi 1982]
Temperature optimum in Homo sapiens: 25 °C (assay at) [Haritos 1986, Haritos 1981, Muzi 2001, Bourbonais 2012, Larion 2012]; 37 °C (assay at) [Stocchi 1982, Magnani 1988, Rijksen 1982, Palma 1996, Bianchi 1998, Brocklehurst 2004, Molnes 2011, Liu 2011]; 30 °C (assay at) [Marotta 2005, Kamata 2004]; 33 °C (D209A mutant enzyme) [Nawaz 2018]; 37 °C (wild-type enzyme) [Nawaz 2018]
pI in Homo sapiens: 6 [Haritos 1986]; 5.35 (hexokinase Ic, isoelectric focusing) [Stocchi 1982]; 5.5 (hexokinase Ib, isoelectric focusing) [Stocchi 1982]; 5.7 (hexokinase Ia, isoelectric focusing) [Stocchi 1982]; 5.9 (isoelectric focusing) [Magnani 1988]
Thermal stability in Homo sapiens: glucose protects against inactivation at higher temperatures [Stocchi 1982]; 44 °C (5 mM Tris-HCl, pH 7.2, 9% v/v glycerol, 3 mM 2-mercaptoethanol, 20 min, about 30% loss of activity, glucose protects) [Stocchi 1982]; 42.5 °C (wild-type enzyme is more stable than mutant enzyme V62M) [Gloyn 2005]; 48-52 °C (half-life of 5-7 min at 50°C, the transition temperatures for the wild type enzyme are 48.4°C and 51.6°C in the absence and presence of saturating glucose (100 mM), respectively) [Sun 2009]; 40 °C (stabilization by D-glucose and glycerol is limited since thermal glucokinase denaturation above 40 °C is irreversible even in their presence) [Zelent 2012]; 34 °C (Tm-value, wild-type enzyme) [Nawaz 2018]; 42 °C (Tm-value, wild-type enzyme, addition of glucose) [Nawaz 2018]
Stability in Homo sapiens: D-glucose protects against inactivation at higher temperatures [Stocchi 1982]; glycerol, 9-15% v/v, stabilizes [Stocchi 1982]; sulfhydryl protecting agents, e.g. DTT or 2-mercaptoethanol, required for optimum stability [Stocchi 1982]; stability depends on the presence of 1 mM D-glucose, 3 mM mercaptoethanol, and 9% v/v glycerol [Magnani 1988]; phosphate stabilizes the wild-type monomer of hexokinase I relative to the dimer, D-glucose 6-phosphate stabilizes the dimer relative to the monomer [Aleshin 1999]; D-glucose stabilizes the enzyme through a specific, ligand induced intramolecular transition from an open to a closed conformation [Zelent 2012]; glycerol increases the stability [Zelent 2012]; glucose binding enhances the stability of the wild-type enzyme and the single mutant D657A of the C-domain, but it does not increase the stability of the D209A mutant of the N-domain [Nawaz 2018]; the interaction of HK2 with the mitochondria through its N-half is proposed to facilitate higher stability on the mitochondria [Nawaz 2018]; the N-domain of HK2 regulates the stability of the whole enzyme in contrast with the C-domain [Nawaz 2018]
Organic solvents in Homo sapiens: Glycerol (glycerol causes large functional changes and increases stability as a result of generalized restructuring of surface water of glucokinase by an indirect mechanism and these changes can occur with minimal perturbation of the protein folding structure and with preservation of the unique cooperative kinetics of the enzyme whereas D-glucose stabilizes the enzyme through a specific, ligand induced intramolecular transition from an open to a closed conformation) [Zelent 2012]
Crystal structure in Homo sapiens: human enzyme expressed in Escherichia coli [Liu 1991]; crystal structure of hexokinase I from brain complexed with glucose and glucose 6-phosphate [Aleshin 1998a]; hanging drop method [Aleshin 1998a, Aleshin 1998b]; multiple crystal forms of recombinant hexokinase I complexed with glucose/glucose 6-phosphate [Aleshin 1998b]; crystal structures of hexokinase I dimers [Aleshin 1999]; purified recombinant hepatic wild-type and deletion mutant enzymes in complex with either D-glucose or the synthetic activator 2-amino-4-fluoro-5-(1-methyl-1H-imidazol-2-ylsulfanyl)-N-thiazol-2-yl-benzamide, hanging drop vapour diffusion method, 10 mg/ml protein in 20 mM Tris-HCl, pH 7.5, 50 mM NaCl, 5 mM Tris(2-carboxyethyl)phosphine hydrochloride, and 20 mM D-glucose, or 0.3 mM compound A, 0.0015-0.003 ml of the solution is mixed with an equal volume of precipitant solution containing 28-30% PEG 1500, 0.1 M HEPES-NaOH, pH 6.0, equilibration against 1 ml precipitant solution, 1 week, crystallization of the free hepatic enzyme by using precipitant solution containing 50 mM NaCl, 1.5-1.6 M ammonium sulfate, and 0.1 M bicine-NaOH, pH 8.7, 1 week, X-ray diffraction structure determination and analysis at 2.3 and 3.4 A resolution, respectively, molecular replacement [Kamata 2004]; first structures of a glucokinase-glucose complex without activator, of glucokinase-glucose-AMP-PNP and of glucokinase-glucose-AMP-PNP with a bound activator are reported. All structures are extremely similar, thus demonstrating that binding of GK activators does not result in conformational changes of the active protein but in stabilization of the active form of glucokinase [Petit 2011]; in complex with inhibitor 5-[[(2R,3S,4R,5R,6S)-5-[(3-bromophenyl)carbonylamino]-3,4,6-tris(oxidanyl)oxan-2-yl]methylsulfamoyl]-2-methyl-furan-3-carboxylic acid. Cocrystal structures reveal the flexibility of the hexokinase 2 protein and that the catalytic site can adopt an induced-fit conformation with inhibitors [Lin 2015]; molecular docking of glucose and synthetic ligands (allosteric activators). Predicted position of glucose coincides with its position in the crystallographic complex. Glucose interacts with the residues of large (Ile225, Gly229, Cys230, Asn231, Glu256, Gln287, Glu290) and small (Ser151, Phe152, Pro153, Thr168, Lys169) domains and with the residues of connecting region Asn204, Asp205. Hydrogen bonds with Asp205, Glu256 and Glu290 stabilize this complex. The allosteric site formed by the small and large domains and two loops connecting them is located approximately 20 A away from the glucose binding site. There are two stable positions of glucokinase activators and approximately five sites of ligand binding with less favorable interaction energy. Predicted position of glucose coincides with its position in the crystallographic complex [Ermakova 2016]
Crystal structure in Homo sapiens: molecular docking of 28-homobrassinolide. Homobrassinolide is able to bind to the drug-binding pocket of glucokinase. The glide energy is -7.1 kcal/mol [Pandurangan 2016]; structure of HK2 in complex with glucose and glucose-6-phosphate. Crystals of DELTA16-hexokinase 2 are grown by sitting-drop vapor diffusion at 18°C [Nawaz 2018]
Cloning in Homo sapiens: a synthetic gene, encoding hexokinase I from brain, is expressed in Escherichia coli BL21(DE3) under the control of the bacteriophage T7 promoter [Liu 1991]; cDNA encoding hexokinase I is cloned and expressed in Escherichia coli BL21(DE3), amino acid sequence [Aleshin 1998a]; full-length cDNA encoding brain hexokinase I is cloned, expression of wild-type and nondimerizing mutant hexokinase I in Escherichia coli ZSC13 [Aleshin 1999]; carboxyl-domain of hexokinase type III is cloned, sequenced and overexpressed in Escherichia coli XL1-Blue as a glutathione S-transferase fusion protein, recombinant protein is catalytically active [Palma 1996]; cloning and overexpression of a full-length HK I, a truncate form lacking the first 11 amino acids named HK-11aa, and of the 50 kDa C-terminal half containing the catalytic domain in Escherichia coli BL21(DE3) [Bianchi 1998]; expression in Escherichia coli [Xu 1995, Anderka 2008, Liu 2020]; expression of wild-type and mutant enzymes in Escherichia coli BL21(DE3) [Marotta 2005]; expression of the N-terminally His6-tagged pancreatic enzyme in Escherichia coli [Brocklehurst 2004]; expression of hepatic wild-type and mutant enzymes in Escherichia coli strain DH5 alpha as FLAG-tagged proteins [Kamata 2004]; expression in Escherichia coli BL21 [Heredia 2006]; expression of mutant enzymes in Escherichia coli [Tsai 2007]; compared with untransfected LoVo cells, LoVo cells transfected with pGenesil-1-HK II plasmids show significant decrease in the cellular ATP contents and Ki67 expression, and obvious increase in the apoptosis indexes [Peng 2008]; glutathione S-transferase (GST)-GlkB fusion proteins [Estalella 2008]; the full encoding sequence for human type II hexokinase is cloned into the Escherichia coli expression vector pET 21b and expressed as a C-terminally hexahistidine-tagged protein in the BL21 strain. The IPTG-induced HXK II approximately accounts for 17% of the total Escherichia coli proteins, and 81% of hexahistidine-tagged HXK II exists in inclusion bodies. The production of soluble recombinant HXK II protein, in the functionally active form, is improved by low temperature, and the osmotic stress expression method. When expressed at 18°C, about 83% of HXK II-6His exists in the soluble fraction, which amounts to a 4.1fold yield over that expressed at 37°C. The soluble form of hexahistidine-tagged enzyme is also highly produced in the presence of 1 M sorbitol under the standard condition (37°C), which indicates that temperature downshift and low water potentials are required to improve the yield of active recombinant HXK II protein [Jeong 2007b]

References:
[Liu 1991] Liu, F.; Dong, Q.; Myers, A.M.; Fromm, H.J. Expression of human brain hexokinase in Escherichia coli: Purification and characterization of the expressed enzyme (1991), Biochem. Biophys. Res. Commun., 177, 305-311.
[Haritos 1986] Haritos, A.A.; Rosemeyer, M.A. Purification and physical properties of hexokinase from human erythrocytes (1986), Biochim. Biophys. Acta, 873, 335-339.
[Haritos 1981] Haritos, A.A.; Rosemeyer, M.A. The purification and properties of human hexokinase (1981), Biochem. Soc. Trans., 9, 245.
[Stocchi 1982] Stocchi, V.; Magnani, M.; Canestrari, F.; Dacha, M.; Fornaini, G. Multiple forms of human red blood cell hexokinase. Preparation, characterization, and age dependence (1982), J. Biol. Chem., 257, 2357-2364.
[Magnani 1988] Magnani, M.; Stocchi, V.; Serafini, G.; Chiarantini, L.; Fornaini, G. Purification, properties, and evidence for two subtypes of human placenta hexokinase type I (1988), Arch. Biochem. Biophys., 260, 388-399.
[Rijksen 1982] Rijksen, G.; Staal, G.E.J.; Beks, P.J.; Streefkerk, M.; Akkerman, J.W.N. Compartmentation of hexokinase in human blood cells. Characterization of soluble and particulate enzymes (1982), Biochim. Biophys. Acta, 719, 431-437.
[Aleshin 1998a] Aleshin, A.E.; Zeng, C.; Bourenkov, G.P.; Bartunik, H.D.; Fromm, H.J.; Honzatko, R.B. The mechanism of regulation of hexokinase: New insights from the crystal structure of recombinant human brain hexokinase complexed with glucose and glucose-6-phosphate (1998), Structure, 6, 39-50.
[Aleshin 1998b] Aleshin, A.E.; Fromm, H.J.; Honzatko, R.B. Multiple crystal forms of hexokinase I: New insights regarding conformational dynamics, subunit interactions, and membrane association (1998), FEBS Lett., 434, 42-46.
[Aleshin 1999] Aleshin, A.E.; Malfois, M.; Liu, X.; Kim, C.S.; Fromm, H.J.; Honzatko, R.B.; Koch, M.H.J.; Svergun, D.I. Nonaggregating mutant of recombinant human hexokinase I exhibits wild-type kinetics and rod-like conformations in solution (1999), Biochemistry, 38, 8359-8366.
[Muzi 2001] Muzi, M.; Freeman, S.D.; Burrows, R.C.; Wiseman, R.W.; Link, J.M.; Krohn, K.A.; Graham, M.M.; Spence, A.M. Kinetic characterization of hexokinase isoenzymes from glioma cells: Implications for FDG imaging of human brain tumors (2001), Nucl. Med. Biol., 28, 107-116.
[Palma 1996] Palma, F.; Agostini, D.; Mason, P.; Dacha, M.; Piccoli, G.; Biagiarelli, B.; Fiorani, M.; Stocchi, V. Purification and characterization of the carboxyl-domain of human hexokinase type III expressed as fusion protein (1996), Mol. Cell. Biochem., 155, 23-29.
[Bianchi 1998] Bianchi, M.; Serafini, G.; Bartolucci, E.; Giammarini, C.; Magnani, M. Enzymatic properties of overexpressed human hexokinase fragments (1998), Mol. Cell. Biochem., 189, 185-193.
[Xu 1995] Xu, L.Z.; Harrison, R.W.; Weber, I.T.; Pilkis, S.J. Human beta-cell glucokinase. Dual role of Ser-151 in catalysis and hexose affinity (1995), J. Biol. Chem., 270, 9939-9946.
[Marotta 2005] Marotta, D.E.; Anand, G.R.; Anderson, T.A.; Miller, S.P.; Okar, D.A.; Levitt, D.G.; Lange, A.J. Identification and characterization of the ATP-binding site in human pancreatic glucokinase (2005), Arch. Biochem. Biophys., 436, 23-31.
[Brocklehurst 2004] Brocklehurst, K.J.; Davies, R.A.; Agius, L. Differences in regulatory properties between human and rat glucokinase regulatory protein (2004), Biochem. J., 378, 693-697.
[Kamata 2004] Kamata, K.; Mitsuya, M.; Nishimura, T.; Eiki, J.; Nagata, Y. Structural basis for allosteric regulation of the monomeric allosteric enzyme human glucokinase (2004), Structure, 12, 429-438.
[Heredia 2006] Heredia, V.V.; Thomson, J.; Nettleton, D.; Sun, S. Glucose-induced conformational changes in glucokinase mediate allosteric regulation: transient kinetic analysis (2006), Biochemistry, 45, 7553-7562.
[Gloyn 2005] Gloyn, A.L.; Odili, S.; Zelent, D.; Buettger, C.; Castleden, H.A.; Steele, A.M.; Stride, A.; Shiota, C.; Magnuson, M.A.; Lorini, R.; dAnnunzio, G.; Stanley, C.A.; Kwagh, J.; van Schaftingen, E.; Veiga-da-Cunha, M.; Barbetti, F.; Dunten, P.; Han, Y.; Grimsby, J.; Taub, R.; Ellard, S.; Hattersley, A.T. Insights into the structure and regulation of glucokinase from a novel mutation (V62M), which causes maturity-onset diabetes of the young (2005), J. Biol. Chem., 280, 14105-14113.
[Tsai 2007] Tsai, H.J. Function of interdomain alpha-helix in human brain hexokinase: covalent linkage and catalytic regulation between N- and C-terminal halves (2007), J. Biomed. Sci., 14, 195-202.
[Peng 2008] Peng, Q.; Zhou, Q.; Zhou, J.; Zhong, D.; Pan, F.; Liang, H. Stable RNA interference of hexokinase II gene inhibits human colon cancer LoVo cell growth in vitro and in vivo (2008), Cancer Biol. Ther., 7, 1128-1135.
[Anderka 2008] Anderka, O.; Boyken, J.; Aschenbach, U.; Batzer, A.; Boscheinen, O.; Schmoll, D. Biophysical characterization of the interaction between hepatic glucokinase and its regulatory protein - impact of physiological and pharmacological effectors (2008), J. Biol. Chem., 283, 31333-31340.
[Estalella 2008] Estalella, I.; Garcia-Gimeno, M.A.; Marina, A.; Castano, L.; Sanz, P. Biochemical characterization of novel glucokinase mutations isolated from Spanish maturity-onset diabetes of the young (MODY2) patients (2008), J. Hum. Genet., 53, 460-466.
[Jeong 2007b] Jeong, E.J.; Park, K.; Yi, S.Y.; Kang, H.J.; Chung, S.J.; Lee, C.S.; Chung, J.W.; Seol, D.W.; Chung, B.H.; Kim, M. Stress-governed expression and purification of human type II hexokinase in Escherichia coli (2007), J. Microbiol. Biotechnol., 17, 638-643.
[Sun 2009] Sun, S. Biochemical characterization of MODY2 glucokinase variants V62M and G72R reveals reduced enzymatic activities relative to wild-type (2009), Biochemistry, 48, 2514-2521.
[Larion 2009] Larion, M.; Miller, B.G. 23-Residue C-terminal alpha-helix governs kinetic cooperativity in monomeric human glucokinase (2009), Biochemistry, 48, 6157-6165.
[Molnes 2008] Molnes, J.; Bjorkhaug, L.; Sovik, O.; Njolstad, P.R.; Flatmark, T. Catalytic activation of human glucokinase by substrate binding: residue contacts involved in the binding of D-glucose to the super-open form and conformational transitions (2008), FEBS J., 275, 2467-2481.
[Osbak 2009] Osbak, K.K.; Colclough, K.; Saint-Martin, C.; Beer, N.L.; Bellanne-Chantelot, C.; Ellard, S.; Gloyn, A.L. Update on mutations in glucokinase (GCK), which cause maturity-onset diabetes of the young, permanent neonatal diabetes, and hyperinsulinemic hypoglycemia (2009), Hum. Mutat., 30, 1512-1526.
[Zhang 2009c] Zhang, J.; Li, C.; Shi, T.; Chen, K.; Shen, X.; Jiang, H. Lys169 of human glucokinase is a determinant for glucose phosphorylation: implication for the atomic mechanism of glucokinase catalysis (2009), PLoS ONE, 4, e6304.
[Petit 2011] Petit, P.; Antoine, M.; Ferry, G.; Boutin, J.A.; Lagarde, A.; Gluais, L.; Vincentelli, R.; Vuillard, L. The active conformation of human glucokinase is not altered by allosteric activators (2011), Acta Crystallogr. Sect. D, 67, 929-935.
[Zelent 2011] Zelent, B.; Odili, S.; Buettger, C.; Zelent, D.K.; Chen, P.; Fenner, D.; Bass, J.; Stanley, C.; Laberge, M.; Vanderkooi, J.M.; Sarabu, R.; Grimsby, J.; Matschinsky, F.M. Mutational analysis of allosteric activation and inhibition of glucokinase (2011), Biochem. J., 440, 203-215.
[Bourbonais 2012] Bourbonais, F.J.; Chen, J.; Huang, C.; Zhang, Y.; Pfefferkorn, J.A.; Landro, J.A. Modulation of glucokinase by glucose, small-molecule activator and glucokinase regulatory protein: steady-state kinetic and cell-based analysis (2012), Biochem. J., 441, 881-887.
[Zelent 2012] Zelent, B.; Buettger, C.; Grimsby, J.; Sarabu, R.; Vanderkooi, J.M.; Wand, A.J.; Matschinsky, F.M. Thermal stabilty of glucokinase (GK) as influenced by the substrate glucose, an allosteric glucokinase activator drug (GKA) and the osmolytes glycerol and urea (2012), Biochim. Biophys. Acta, 1824, 769-784.
[Li 2010] Li, F.; Zhu, Q.; Zhang, Y.; Feng, Y.; Leng, Y.; Zhang, A. Design, synthesis, and pharmacological evaluation of N-(4-mono and 4,5-disubstituted thiazol-2-yl)-2-aryl-3-(tetrahydro-2H-pyran-4-yl)propanamides as glucokinase activators (2010), Bioorg. Med. Chem., 18, 3875-3884.
[Mao 2012] Mao, W.; Ning, M.; Liu, Z.; Zhu, Q.; Leng, Y.; Zhang, A. Design, synthesis, and pharmacological evaluation of benzamide derivatives as glucokinase activators (2012), Bioorg. Med. Chem., 20, 2982-2991.
[Molnes 2011] Molnes, J.; Teigen, K.; Aukrust, I.; Bjorkhaug, L.; Sovik, O.; Flatmark, T.; Njolstad, P.R. Binding of ATP at the active site of human pancreatic glucokinase--nucleotide-induced conformational changes with possible implications for its kinetic cooperativity (2011), FEBS J., 278, 2372-2386.
[Liu 2011] Liu, Q.; Shen, Y.; Liu, S.; Weng, J.; Liu, J. Crystal structure of E339K mutated human glucokinase reveals changes in the ATP binding site (2011), FEBS Lett., 585, 1175-1179.
[Larion 2012] Larion, M.; Salinas, R.; Bruschweiler-Li, L.; Miller, B.; Brüschweiler, R. Order-disorder transitions govern kinetic cooperativity and allostery of monomeric human glucokinase (2012), PLoS Biol., 10, e1001452.
[Lin 2015] Lin, H.; Zeng, J., Xie, R.; Schulz, M.J.; Tedesco, R.; Qu, J.; Erhard, K.F.; Mack, J.F.; Raha, K.; Rendina, A.R.; Szewczuk, L.M.; Kratz, P.M.; Jurewicz, A.J.; Cecconie, T.; Martens, S.; McDevitt, P.J.; Martin, J.D.; Chen, S.B.; Jiang, Y.; Nickels, L.; Schwartz, B.J.; Smallwood, A.; Zhao, B.; Campobasso, N.; Qian, Y.; Briand, J.; Rominger, C.M.; Oleykowski, C.; Hardwicke, M.A.; Luengo, J.I. Discovery of a novel 2,6-disubstituted glucosamine series of potent and selective hexokinase 2 inhibitors (2015), ACS Med. Chem. Lett., 7, 217-22.
[Kumar 2015] Kumar, S.; Parameswaran, S.; Sharma, R.K. Novel myristoylation of the sperm-specific hexokinase 1 isoform regulates its atypical localization (2015), Biol. Open, 4, 1679-1687.
[Bryan 2015] Bryan, N.; Raisch, K. Identification of a mitochondrial-binding site on the N-terminal end of hexokinase II (2015), Biosci. Rep., 35, e00205.
[Ermakova 2016] Ermakova, E. Structural insight into the glucokinase-ligands interactions. Molecular docking study (2016), Comput. Biol. Chem., 64, 281-296.
[Pandurangan 2016] Pandurangan, M.; Enkhtaivan, G.; Kim, D.H. Homobrassinolide induced conformational changes in hexokinase: a possible mechanism for its antidiabetic potential (2016), J. Mol. Recognit., 29, 276-280.
[Martinez 2014] Martinez, J.A.; Larion, M.; Conejo, M.S.; Porter, C.M.; Miller, B.G. Role of connecting loop I in catalysis and allosteric regulation of human glucokinase (2014), Protein Sci., 23, 915-922.
[Heneberg 2019] Heneberg, P. Redox regulation of hexokinases (2019), Antioxid. Redox Signal., 30, 415-442 .
[Liu 2020] Liu, Y.; Li, M.; Zhang, Y.; Wu, C.; Yang, K.; Gao, S.; Zheng, M.; Li, X.; Li, H.; Chen, L. Structure based discovery of novel hexokinase 2 inhibitors (2020), Bioorg. Chem., 96, 103609 .
[Nawaz 2018] Nawaz, M.H.; Ferreira, J.C.; Nedyalkova, L.; Zhu, H.; Carrasco-Lopez, C.; Kirmizialtin, S.; Rabeh, W.M. The catalytic inactivation of the N-half of human hexokinase 2 and structural and biochemical characterization of its mitochondrial conformation (2018), Biosci. Rep., 38, BSR20171666 .